CTP biosynthesis via de novo pathway in Paraburkholderia xenovorans (strain LB400)

Class: Pyrimidine metabolism

Sub-pathway: UDP from UMP (UMPK route)
Step 1 of 1: Uridylate kinase, gene pyrH (Bxeno_A2733), UniProt Q13XB8, EC 2.7.4.22
  UMP + ATP = UDP + ADP [RHEA:24400]
  Regulation: Inhibited by UTP.
  Location: Cytoplasm
  Evidence for the pathway: by sequence model

Sub-pathway: CTP from UDP
Step 2 of 2: CTP synthase, gene pyrG (Bxeno_A2846), UniProt Q13X05, EC 6.3.4.2
  UTP + L-glutamine + ATP + H2O = CTP + L-glutamate + ADP + phosphate + 2 H(+) [RHEA:26426]
  L-glutamine + H2O = L-glutamate + NH4(+) [RHEA:15889]
  UTP + NH4(+) + ATP = CTP + ADP + phosphate + 2 H(+) [RHEA:16597]
  Regulation: Allosterically activated by GTP, when glutamine is the substrate; GTP has no effect on the reaction when ammonia is the substrate. The allosteric effector GTP functions by stabilizing the protein conformation that binds the tetrahedral intermediate(s) formed during glutamine hydrolysis. Inhibited by the product CTP, via allosteric rather than competitive inhibition.
  Evidence for the pathway: by sequence model
